DEFA1 (defensin, alpha 1)
Signalling relations curated in SPIKE. Organism: Homo sapiens.

- Interacts with: PFDN1 (IP) [PMID 16169070]; C1QB (IP) [PMID 16189514]